Relations of Homo sapiens SLC12A1 in PathBank, through Pathway Commons
Pathway Commons derived these pairs by rule from the database's reactions. Any PMIDs belong to those reactions, and may not test the pair.

SLC12A1 catalyses a step that follows the step catalysed by ABCC8 [PMID 7629105, 8640224, 9023774, 9230439, 9355073, 9452476 and 55 more]; ABCC9 [PMID 7629105, 8640224, 9023774, 9230439, 9355073, 9452476 and 55 more]; ALG10B; ATP1B4 [PMID 7629105, 8640224, 8833915, 9159180, 10456317, 10617769 and 2 more]; ATP4A [PMID 2160952, 7629105, 7900835, 8640224, 10617769, 12657561 and 1 more]; ATP4B [PMID 2160952, 7629105, 7900835, 8640224, 10617769, 12657561 and 1 more]; CHRNA4; CHRNB2; DLG1; KCNA5 [PMID 7629105, 8640224, 9023774, 9230439, 9355073, 9452476 and 55 more]; KCND2 [PMID 7629105, 8640224, 9023774, 9230439, 9355073, 9452476 and 55 more]; KCND3 [PMID 7629105, 8640224, 9023774, 9230439, 9355073, 9452476 and 55 more]; KCNE1 [PMID 7629105, 8640224, 9023774, 9230439, 9355073, 9452476 and 55 more]; KCNE2 [PMID 7629105, 8640224, 9023774, 9230439, 9355073, 9452476 and 55 more]; KCNH2 [PMID 7629105, 8640224, 9023774, 9230439, 9355073, 9452476 and 55 more]; KCNIP2 [PMID 7629105, 8640224, 9023774, 9230439, 9355073, 9452476 and 55 more]; KCNJ11 [PMID 7629105, 8640224, 9023774, 9230439, 9355073, 9452476 and 55 more]; KCNJ2 [PMID 7629105, 8640224, 9023774, 9230439, 9355073, 9452476 and 55 more]; KCNJ3 [PMID 7629105, 8640224, 9023774, 9230439, 9355073, 9452476 and 55 more]; KCNJ4 [PMID 7629105, 8640224, 9023774, 9230439, 9355073, 9452476 and 55 more]; KCNJ5 [PMID 7629105, 8640224, 9023774, 9230439, 9355073, 9452476 and 55 more]; KCNJ8 [PMID 7629105, 8640224, 9023774, 9230439, 9355073, 9452476 and 55 more]; KCNK1 [PMID 7629105, 8640224, 9023774, 9230439, 9355073, 9452476 and 55 more]; KCNQ1 [PMID 7629105, 8640224, 9023774, 9230439, 9355073, 9452476 and 55 more]; SLC28A1.
SLC12A1 catalyses a step that follows the step catalysed by SLC28A2 [PMID 7629105, 8640224, 10617769, 12657561, 12739168, 12856181]; SLC28A3 [PMID 7629105, 8640224, 10617769, 12657561, 12739168, 12856181]; SLC29A1; SLC4A4 [PMID 7629105, 8640224, 9235899, 9355073, 9585600, 9651366 and 7 more].
SLC12A1 catalyses a step that precedes the step catalysed by ABCC8 [PMID 7629105, 8640224, 9023774, 9230439, 9452476, 9831708 and 53 more]; ABCC9 [PMID 7629105, 8640224, 9023774, 9230439, 9452476, 9831708 and 53 more]; ALG10B; ATP4A [PMID 2160952, 7629105, 7900835, 8640224, 10617769, 12657561 and 1 more]; ATP4B [PMID 2160952, 7629105, 7900835, 8640224, 10617769, 12657561 and 1 more]; DLG1; KCNA5 [PMID 7629105, 8640224, 9023774, 9230439, 9452476, 9831708 and 53 more]; KCND3 [PMID 7629105, 8640224, 9023774, 9230439, 9452476, 9831708 and 53 more]; KCNE1 [PMID 7629105, 8640224, 9023774, 9230439, 9452476, 9831708 and 53 more]; KCNE2 [PMID 7629105, 8640224, 9023774, 9230439, 9452476, 9831708 and 53 more]; KCNH2 [PMID 7629105, 8640224, 9023774, 9230439, 9452476, 9831708 and 53 more]; KCNIP2 [PMID 7629105, 8640224, 9023774, 9230439, 9452476, 9831708 and 53 more]; KCNJ11 [PMID 7629105, 8640224, 9023774, 9230439, 9452476, 9831708 and 53 more]; KCNJ2 [PMID 7629105, 8640224, 9023774, 9230439, 9452476, 9831708 and 53 more]; KCNJ3 [PMID 7629105, 8640224, 9023774, 9230439, 9452476, 9831708 and 53 more]; KCNJ4 [PMID 7629105, 8640224, 9023774, 9230439, 9452476, 9831708 and 53 more]; KCNJ5 [PMID 7629105, 8640224, 9023774, 9230439, 9452476, 9831708 and 53 more]; KCNJ8 [PMID 7629105, 8640224, 9023774, 9230439, 9452476, 9831708 and 53 more]; KCNK1 [PMID 7629105, 8640224, 9023774, 9230439, 9452476, 9831708 and 53 more]; KCNQ1 [PMID 7629105, 8640224, 9023774, 9230439, 9452476, 9831708 and 53 more]; SLC28A2 [PMID 7629105, 8640224, 10617769, 12657561, 12739168, 12856181]; SLC28A3 [PMID 7629105, 8640224, 10617769, 12657561, 12739168, 12856181]; SLC29A1; SLC4A4 [PMID 7629105, 8640224, 9235899, 9651366, 10347222, 10362779 and 9 more].